EC 6.2.1.45: E1 ubiquitin-activating enzyme (BRENDA) (part 1 of 3)
Reaction: ATP + ubiquitin + [E1 ubiquitin-activating enzyme]-L-cysteine = AMP + diphosphate + S-ubiquitinyl-[E1 ubiquitin-activating enzyme]-L-cysteine
Class: Ligases > Forming carbon-sulfur bonds > Acid-thiol ligases
Synonyms: E1, E1 ubiquitin-activating enzyme, HsUba1a, NEDD8-activating enzyme E1 catalytic subunit, SUMO E1, Ub E1 activating enzyme, Ub-activating ligase, Uba1, Uba1a, UBA1p, UBA2, Uba3, UBA5, Uba6, UBE1, UBE1DC1, UBE1DC1A, UBE1DC1B, UBE1L2, ubiquitin activating enzyme, ubiquitin activating enzyme 2, ubiquitin E1, ubiquitin protein ligase E1, Ubiquitin-activating enzyme, ubiquitin-activating enzyme (E1), ubiquitin-activating enzyme 1, ubiquitin-activating enzyme 5, ubiquitin-activating enzyme 6, ubiquitin-activating enzyme E1, ubiquitin-activating enzyme E1 domain-containing protein 1, ubiquitin-activating enzyme E1-domain containing 1, ubiquitin-activating enzyme, UBE1, ubiquitin-conjugating enzyme, ubiquitin-like modifier-activating enzyme 1, ubiquitin-like modifier-activating enzyme 5, ubiquitin-like modifier-activating enzyme 6
MetaCyc pathways: protein ubiquitination

Hatfield, P.M.; Gosink, M.M.; Carpenter, T.B.; Vierstra, R.D. The ubiquitin-activating enzyme (E1) gene family in Arabidopsis thaliana (1997), Plant J., 11, 213-226.
Organisms: Arabidopsis thaliana
Protein: UBA2 (P92974), UBA1 (P93028) (UBA2 (P92974): isoform UBA2; UBA1 (P93028): isoform UBA1)
Substrates and products: ATP + ubiquitin + [ubiquitin-activating protein UBA1]-L-cysteine -> AMP + diphosphate + [ubiquitin-activating protein UBA1]-S-ubiquitinyl-L-cysteine (enzyme forms higher molecular mass intermediates with ubiquitin; product: the enzyme-ubiquitin intermediates dissociate in presence of 2-mercaptoethanol, indicating thiolester linkage); ATP + ubiquitin + [ubiquitin-activating protein UBA2]-L-cysteine -> AMP + diphosphate + [ubiquitin-activating protein UBA2]-S-ubiquitinyl-L-cysteine (enzyme forms higher molecular mass intermediates with ubiquitin; product: the enzyme-ubiquitin intermediates dissociate in presence of 2-mercaptoethanol, indicating thiolester linkage)
Source tissue: flower bud; leaf; root; silique; stem
Subunits: x * 12000 and x * 124000, SDS-PAGE, x * 119600, calculated; x * 123000, SDS-PAGE, x * 120300, calculated
Molecular weight: 12000 Da (x * 12000 and x * 124000, SDS-PAGE, x * 119600, calculated); 119600 Da (x * 12000 and x * 124000, SDS-PAGE, x * 119600, calculated); 120300 Da (x * 123000, SDS-PAGE, x * 120300, calculated); 123000 Da (x * 123000, SDS-PAGE, x * 120300, calculated); 124000 Da (x * 12000 and x * 124000, SDS-PAGE, x * 119600, calculated)
Cloning: expression in Escherichia coli
Names used: Uba1; UBA2

Handley, P.M.; Mueckler, M.; Siegel, N.R.; Ciechanover, A.; Schwartz, A.I. Molecular cloning, sequence, and tissue distribution of the human ubiquitin-activating enzyme E1 (1991), Proc. Natl. Acad. Sci. USA, 88, 258-262.
Organisms: Homo sapiens
Protein: UBA1 (P22314)
Substrates and products: residue Cys194 lies within a region of identity to active-site Cys88 of the ubiquitin carrier protein E2, suggesting a potential role for this region in enzymatic function. Residue Cys454 lies within a region of identity to the thiol ester consensus sequence of several proteins involved in thioester formation
Source tissue: isoform UBA1 mRNA is detected in all tissues analyzed
Subunits: x * 110450, calculated
Molecular weight: 110450 Da (x * 110450, calculated)
Names used: Uba1; ubiquitin-like modifier-activating enzyme 1

Yang, Y.; Kitagaki, J.; Dai, R.M.; Tsai, Y.C.; Lorick, K.L.; Ludwig, R.L.; Pierre, S.A.; Jensen, J.P.; Davydov, I.V.; Oberoi, P.; Li, C.C.; Kenten, J.H.; Beutler, J.A.; Vousden, K.H.; Weissman, A.M. Inhibitors of ubiquitin-activating enzyme (E1), a new class of potential cancer therapeutics (2007), Cancer Res., 67, 9472-9481.
Organisms: Homo sapiens, Mus musculus
Inhibitors (-): 4[4-(5-nitro-furan-2-ylmethylene)-3,5-dioxo-pyrazolidin-1-yl]-benzoic acid ethyl ester (i.e. Pyr-41. Inhibitor blocks loading of immobilized His6-tagged E1 with ubiquitin. PYR-41 does not affect the transfer of ubiquitin to E2 from E1 that is preloaded with ubiquitin, it directly inhibits E1, but not E2 enzymes. In addition to blocking ubiquitylation, PYR-41 increases total sumoylation in cells. PYR-41 attenuates cytokine-mediated nuclear factor-kappaB activation. This correlates with inhibition of nonproteasomal Lys63 ubiquitylation of TRAF6, which is essential to IkappaB kinase activation) [Homo sapiens]; 4[4-(5-nitro-furan-2-ylmethylene)-3,5-dioxo-pyrazolidin-1-yl]-benzoic acid ethyl ester (i.e. PYR-41, potential of the inhibitor as therapeutic in cancer) [Mus musculus]
IC50: for 4[4-(5-nitro-furan-2-ylmethylene)-3,5-dioxo-pyrazolidin-1-yl]-benzoic acid ethyl ester (inhibitor blocks loading of immobilized His6-tagged E1 with ubiquitin with an IC50 below 10 microM) [Homo sapiens]
Source tissue: 2B4-T cell [Homo sapiens]; A-9 cell [Homo sapiens]; HEK-293 Tet-On 3G cell [Homo sapiens]; HeLa cell [Homo sapiens]; JURKAT cell [Homo sapiens]; L-929 cell [Homo sapiens]
Names used: ubiquitin-activating enzyme E1 [Mus musculus]

Tokgoez, Z.; Bohnsack, R.N.; Haas, A.L. Pleiotropic effects of ATP*Mg2+ binding in the catalytic cycle of ubiquitin-activating enzyme (2006), J. Biol. Chem., 281, 14729-14737.
Organisms: Homo sapiens
Substrates and products: ATP + ubiquitin + ubiquitin carrier protein E2 -> AMP + diphosphate + ubiquitin-(ubiquitin carrier protein E2); ATP + ubiquitin + [ubiquitin-activating protein Uba1a]-L-cysteine -> AMP + diphosphate + [ubiquitin-activating protein Uba1a]-S-ubiquitinyl-L-cysteine; kinetics for Uba1a-catalyzed transthiolation of Ubc2b are used as a reporter assay for determining the Km and kcat values for the three cosubstrates of the ubiquitin-activating enzyme. The E2 transthiolation assays are more sensitive to the potential presence of trace catalytically active fragments than the single turnover end point assays used for quantitating ternary complex stoichiometry
KM: 0.000073 mM for ubiquitin carrier protein E2 (mutant enzyme D576N); 0.000089 mM for ubiquitin carrier protein E2 (mutant enzyme K528A); 0.000111 mM for ubiquitin carrier protein E2 (wild-type enzyme); 0.000122 mM for ubiquitin carrier protein E2 (mutant enzyme D576E); 0.000135 mM for ubiquitin carrier protein E2 (mutant enzyme D576A); 0.0008 mM for ubiquitin (wild-type enzyme); 0.0011 mM for ubiquitin (mutant enzyme D576E); 0.0011 mM for ubiquitin (mutant D576E, pH 7.5, temperature not specified in the publication); 0.0023 mM for ubiquitin (mutant enzyme K528A); 0.0023 mM for ubiquitin (mutant K528A, pH 7.5, temperature not specified in the publication); 0.004 mM for ubiquitin (mutant enzyme D576N); 0.004 mM for ubiquitin (mutant D576N, pH 7.5, temperature not specified in the publication); 0.0055 mM for ATP (wild-type enzyme); 0.0055 mM for ATP (wild-type, pH 7.5, temperature not specified in the publication); 0.008 mM for ubiquitin (wild-type, pH 7.5, temperature not specified in the publication); 0.022 mM for ATP (mutant enzyme D576E); 0.022 mM for ATP (mutant D576E, pH 7.5, temperature not specified in the publication); 0.029 mM for ubiquitin (mutant enzyme D576A); 0.029 mM for ATP (mutant enzyme D576N); 0.029 mM for ubiquitin (mutant D576A, pH 7.5, temperature not specified in the publication); 0.029 mM for ATP (mutant D576N, pH 7.5, temperature not specified in the publication); 0.119 mM for ATP (mutant enzyme K528A); 0.119 mM for ATP (mutant K528A, pH 7.5, temperature not specified in the publication); 0.208 mM for ATP (mutant enzyme D576A); 0.208 mM for ATP (mutant D576A, pH 7.5, temperature not specified in the publication)
kcat: 0.005 s-1 for ATP (above, intrinsic kcat for ubiquitin adenylate formation corrected for saturating ATP and 125I-ubiquitin, mutant enzyme D576E); 0.005 s-1 for ubiquitin (above, intrinsic kcat for ubiquitin adenylate formation corrected for saturating ATP and 125I-ubiquitin, mutant enzyme D576E); 0.005 s-1 for ubiquitin carrier protein E2 (above, intrinsic kcat for ubiquitin adenylate formation corrected for saturating ATP and 125I-ubiquitin, mutant enzyme D576E); 0.011 s-1 for ATP (above, intrinsic kcat for ubiquitin adenylate formation corrected for saturating ATP and 125I-ubiquitin, mutant enzyme D576N); 0.011 s-1 for ubiquitin (above, intrinsic kcat for ubiquitin adenylate formation corrected for saturating ATP and 125I-ubiquitin, mutant enzyme D576N); 0.011 s-1 for ubiquitin carrier protein E2 (above, intrinsic kcat for ubiquitin adenylate formation corrected for saturating ATP and 125I-ubiquitin, mutant enzyme D576N); 0.011 s-1 for ATP (intrinsic kcat for transthiolation of ubiquitin carrier protein E2 corrected for saturating ATP, 125I-ubiquitin, and ubiquitin carrier protein E2, mutant enzyme K528A); 0.011 s-1 for ubiquitin (intrinsic kcat for transthiolation of ubiquitin carrier protein E2 corrected for saturating ATP, 125I-ubiquitin, and ubiquitin carrier protein E2, mutant enzyme K528A); 0.011 s-1 for ubiquitin carrier protein E2 (intrinsic kcat for transthiolation of ubiquitin carrier protein E2 corrected for saturating ATP, 125I-ubiquitin, and ubiquitin carrier protein E2, mutant enzyme K528A); 0.015 s-1 for ATP (above, intrinsic kcat for ubiquitin adenylate formation corrected for saturating ATP and 125I-ubiquitin, mutant enzyme K528A); 0.015 s-1 for ubiquitin (above, intrinsic kcat for ubiquitin adenylate formation corrected for saturating ATP and 125I-ubiquitin, mutant enzyme K528A); 0.015 s-1 for ubiquitin carrier protein E2 (above, intrinsic kcat for ubiquitin adenylate formation corrected for saturating ATP and 125I-ubiquitin, mutant enzyme K528A); 0.022 s-1 for ATP (intrinsic kcat for transthiolation of ubiquitin carrier protein E2 corrected for saturating ATP, 125I-ubiquitin, and ubiquitin carrier protein E2, mutant enzyme D576N); 0.022 s-1 for ubiquitin (intrinsic kcat for transthiolation of ubiquitin carrier protein E2 corrected for saturating ATP, 125I-ubiquitin, and ubiquitin carrier protein E2, mutant enzyme D576N); 0.022 s-1 for ubiquitin carrier protein E2 (intrinsic kcat for transthiolation of ubiquitin carrier protein E2 corrected for saturating ATP, 125I-ubiquitin, and ubiquitin carrier protein E2, mutant enzyme D576N); 0.024 s-1 for ATP (above, intrinsic kcat for ubiquitin adenylate formation corrected for saturating ATP and 125I-ubiquitin, mutant enzyme D576A); 0.024 s-1 for ubiquitin (above, intrinsic kcat for ubiquitin adenylate formation corrected for saturating ATP and 125I-ubiquitin, mutant enzyme D576A); 0.024 s-1 for ubiquitin carrier protein E2 (above, intrinsic kcat for ubiquitin adenylate formation corrected for saturating ATP and 125I-ubiquitin, mutant enzyme D576A); 0.1 s-1 for ATP (intrinsic kcat for transthiolation of ubiquitin carrier protein E2 corrected for saturating ATP, 125I-ubiquitin, and ubiquitin carrier protein E2, mutant enzyme D576E); 0.1 s-1 for ubiquitin (intrinsic kcat for transthiolation of ubiquitin carrier protein E2 corrected for saturating ATP, 125I-ubiquitin, and ubiquitin carrier protein E2, mutant enzyme D576E); 0.1 s-1 for ubiquitin carrier protein E2 (intrinsic kcat for transthiolation of ubiquitin carrier protein E2 corrected for saturating ATP, 125I-ubiquitin, and ubiquitin carrier protein E2, mutant enzyme D576E); 0.12 s-1 for ATP (intrinsic kcat for transthiolation of ubiquitin carrier protein E2 corrected for saturating ATP, 125I-ubiquitin, and ubiquitin carrier protein E2, mutant enzyme D576A); 0.12 s-1 for ubiquitin (intrinsic kcat for transthiolation of ubiquitin carrier protein E2 corrected for saturating ATP, 125I-ubiquitin, and ubiquitin carrier protein E2, mutant enzyme D576A)
kcat: 0.12 s-1 for ubiquitin carrier protein E2 (intrinsic kcat for transthiolation of ubiquitin carrier protein E2 corrected for saturating ATP, 125I-ubiquitin, and ubiquitin carrier protein E2, mutant enzyme D576A); 3.4 s-1 for ATP (intrinsic kcat for transthiolation of ubiquitin carrier protein E2 corrected for saturating ATP, 125I-ubiquitin, and ubiquitin carrier protein E2, wild-type enzyme); 3.4 s-1 for ubiquitin (intrinsic kcat for transthiolation of ubiquitin carrier protein E2 corrected for saturating ATP, 125I-ubiquitin, and ubiquitin carrier protein E2, wild-type enzyme); 3.4 s-1 for ubiquitin carrier protein E2 (intrinsic kcat for transthiolation of ubiquitin carrier protein E2 corrected for saturating ATP, 125I-ubiquitin, and ubiquitin carrier protein E2, wild-type enzyme); 6 s-1 for ATP (above, intrinsic kcat for ubiquitin adenylate formation corrected for saturating ATP and 125I-ubiquitin, wild-type enzyme); 6 s-1 for ubiquitin (above, intrinsic kcat for ubiquitin adenylate formation corrected for saturating ATP and 125I-ubiquitin, wild-type enzyme); 6 s-1 for ubiquitin carrier protein E2 (above, intrinsic kcat for ubiquitin adenylate formation corrected for saturating ATP and 125I-ubiquitin, wild-type enzyme)
Variants: D576A (Km-value for ATP is 37.8fold higher than wild-type value, KM-value for ubiquitin is 36fold higher than wild-type value. kcat for ubiquitin adenylate formation is 250fold lower than wild-type value. kcat for ubiquitin carrier protein E2 transthiolation is 28.3fold lower than wild-type value); D576A (mutation within the MgATP2- binding site, results in dramatically impaired binding affinities for MgATP2-, a shift from ordered to random addition in co-substrate binding, and a significantly reduced rate of ternary complex formation that shifts the rate-limiting step to ubiquitin adenylate formation. Mutations does not affect the affinity of Ubc2b binding, however, differences in kcat values determined from ternary complex formation versus HsUbc2b transthiolation suggest that binding of the E2 enhances the rate of bound ubiquitin adenylate formation); D576E (Km-value for ATP is 4fold higher than wild-type value, KM-value for ubiquitin is 1.4fold higher than wild-type value. kcat for ubiquitin adenylate formation is 1200fold lower than wild-type value. kcat for ubiquitin carrier protein E2 transthiolation is 34fold lower than wild-type value); D576E (mutation within the MgATP2- binding site, results in dramatically impaired binding affinities for MgATP2-, a shift from ordered to random addition in co-substrate binding, and a significantly reduced rate of ternary complex formation that shifts the rate-limiting step to ubiquitin adenylate formation. Mutations does not affect the affinity of Ubc2b binding, however, differences in kcat values determined from ternary complex formation versus HsUbc2b transthiolation suggest that binding of the E2 enhances the rate of bound ubiquitin adenylate formation); D576N (Km-value for ATP is 5.2fold higher than wild-type value, KM-value for ubiquitin is 5fold higher than wild-type value. kcat for ubiquitin adenylate formation is 545fold lower than wild-type value. kcat for ubiquitin carrier protein E2 transthiolation is 155fold lower than wild-type value); D576N (mutation within the MgATP2- binding site, results in dramatically impaired binding affinities for MgATP2-, a shift from ordered to random addition in co-substrate binding, and a significantly reduced rate of ternary complex formation that shifts the rate-limiting step to ubiquitin adenylate formation. Mutations does not affect the affinity of Ubc2b binding, however, differences in kcat values determined from ternary complex formation versus HsUbc2b transthiolation suggest that binding of the E2 enhances the rate of bound ubiquitin adenylate formation); K528A (Km-value for ATP is 1.6fold higher than wild-type value, KM-value for ubiquitin is 2.9fold higher than wild-type value. kcat for ubiquitin adenylate formation is 400fold lower than wild-type value. kcat for ubiquitin carrier protein E2 transthiolation is 309fold lower than wild-type value); K528A (mutation within the MgATP2- binding site, results in dramatically impaired binding affinities for MgATP2-, a shift from ordered to random addition in co-substrate binding, and a significantly reduced rate of ternary complex formation that shifts the rate-limiting step to ubiquitin adenylate formation. Mutations does not affect the affinity of Ubc2b binding, however, differences in kcat values determined from ternary complex formation versus HsUbc2b transthiolation suggest that binding of the E2 enhances the rate of bound ubiquitin adenylate formation); only full-length GSTHsUba1a is catalytically active
Names used: HsUba1a; Uba1a; Ubiquitin-activating enzyme

Pelzer, C.; Kassner, I.; Matentzoglu, K.; Singh, R.K.; Wollscheid, H.P.; Scheffner, M.; Schmidtke, G.; Groettrup, M. UBE1L2, a novel E1 enzyme specific for ubiquitin (2007), J. Biol. Chem., 282, 23010-23014.
Organisms: Homo sapiens, Mus musculus
Protein: UBA6 (A0AVT1) [Homo sapiens]
Natural substrates and products: UBE1L2 transfers activated ubiquitin onto UbcH5b and supports E3-mediated polyubiquitylation [Homo sapiens]
Substrates and products: ATP + ubiquitin + [ubiquitin-activating protein Uba6]-L-cysteine -> AMP + diphosphate + [ubiquitin-activating protein Uba6]-S-ubiquitinyl-L-cysteine (isoform Uba6 forms a covalent link with ubiquitin in vitro and in vivo, which is sensitive to reducing conditions. Recombinant E1 enzyme Uba6 can activate ubiquitin and transfer it onto the ubiquitin-conjugating enzyme UbcH5B. Ubiquitin activated by Uba6 can be used for ubiquitylation of p53 and supports the autoubiquitylation of the E3 ubiquitin ligases HectH9 and E6-AP) [Homo sapiens]
Function: physiological function (isoform Uba6 forms a covalent link with ubiquitin in vitro and in vivo, which is sensitive to reducing conditions. In an in vitro polyubiquitylation assay, recombinant Uba6 can activate ubiquitin and transfer it onto the ubiquitin-conjugating enzyme UbcH5B. Ubiquitin activated by Uba6 can be used for ubiquitylation of p53 by MDM2 and supports the autoubiquitylation of the E3 ubiquitin ligases HectH9 and E6-AP) [Homo sapiens]
Source tissue: SW-60 cell (colon carcinoma cell) [Homo sapiens]; testis (the UBE1L2 mRNA is most abundantly expressed in the testis) [Mus musculus, Homo sapiens]; testis (most abundant expression) [Homo sapiens]
Names used: Uba6 [Homo sapiens]; UBE1L2 [Mus musculus, Homo sapiens]; ubiquitin-activating enzyme 6 [Homo sapiens]; ubiquitin-activating enzyme E1 [Mus musculus, Homo sapiens]; ubiquitin-like modifier-activating enzyme 6 [Homo sapiens]

Nouspikel, T.; Hanawalt, P.C. Impaired nucleotide excision repair upon macrophage differentiation is corrected by E1 ubiquitin-activating enzyme (2006), Proc. Natl. Acad. Sci. USA, 103, 16188-16193.
Organisms: Homo sapiens
Natural substrates and products: impaired nucleotide excision repair upon macrophage differentiation is corrected by E1 ubiquitin-activating enzyme
Source tissue: HeLa cell
Names used: E1 ubiquitin-activating enzyme

Pfleger, C.M.; Harvey, K.F.; Yan, H.; Hariharan, I.K. Mutation of the gene encoding the ubiquitin activating enzyme Uba1 causes tissue overgrowth in Drosophila (2008), Fly, 1, 95-105.
Organisms: Drosophila melanogaster
Source tissue: eye
Variants: a mutational reduction in Uba1 function (Uba1B2 mutation) reduces the efficacy of cell death, a complete loss of Uba1 function (Uba1A1 mutation) results in poor survival of mutant tissue and overgrowth of adjacent wild type tissue
Cloning: expressed in Escherichia coli BL21(DE3) cells
Purification: Ni-NTA column chromatography
Names used: Uba1; ubiquitin protein ligase E1

Zheng, M.; Gu, X.; Zheng, D.; Yang, Z.; Li, F.; Zhao, J.; Xie, Y.; Ji, C.; Mao, Y. UBE1DC1, an ubiquitin-activating enzyme, activates two different ubiquitin-like proteins (2008), J. Cell. Biochem., 104, 2324-2334.
Organisms: Homo sapiens
Protein: UBA5 (Q9GZZ9) (UBA5 (Q9GZZ9): isoform UBA5)
Substrates and products: ATP + SUMO2 + [ubiquitin-activating protein UBA5]-L-cysteine -> AMP + diphosphate + [ubiquitin-activating protein UBA5]-S-SUMO2-L-cysteine (SUMO2, small ubiquitin-like modifier2, an ubiquitin-like protein; product: enzyme greatly activates SUMO2 in the nucleus or transfers activated SUMO2 to the nucleus after it conjugated SUMO2 in the cytoplasm); ATP + ubiquitin + SUMO2 -> ? (UBE1DC1 greatly activates SUMO2 in the nucleus or transfers activated-SUMO2 to nucleus after conjugation of SUMO2 in the cytoplasm); ATP + ubiquitin + ubiquitin-fold modifier 1 -> ?; ATP + ubiquitin + Ufm1 -> ?; ATP + Ufm1 + [ubiquitin-activating protein UBA5]-L-cysteine -> AMP + diphosphate + [ubiquitin-activating protein UBA5]-S-Ufm1-L-cysteine (Ufm1, ubiquitin-fold modifier 1, an ubiquitin-like protein)
Localisation: cytoplasm (predominant localization); cytoplasm (UBE1DC1 is especially distributed in the cytoplasm of AD-293 cells); nucleus (UBE1DC1 is mainly distributed in the nucleus of AD-293 cells when cotransfected with its substrate SUMO2); nucleus (predominant localization upon cotransfection with small ubiquitin-like modifier SUMO2)
Source tissue: brain (fetal brain); kidney (embryonic kidney); liver; pancreas
Cloning: expressed in Escherichia coli Rosetta cells and in AD-293 cells
Purification: Ni-NTA column chromatography
Names used: UBA5; UBE1DC1; UBE1DC1A (isoform); UBE1DC1B (isoform); ubiquitin-activating enzyme E1 domain-containing protein 1; ubiquitin-activating enzyme E1-domain containing 1

Xu, G.W.; Ali, M.; Wood, T.E.; Wong, D.; Maclean, N.; Wang, X.; Gronda, M.; Skrtic, M.; Li, X.; Hurren, R.; Mao, X.; Venkatesan, M.; Beheshti Zavareh, R.; Ketela, T.; Reed, J.C.; Rose, D.; Moffat, J.; Batey, R.A.; Dhe-Paganon, S.; Schimmer, A.D. The ubiquitin-activating enzyme E1 as a therapeutic target for the treatment of leukemia and multiple myeloma (2010), Blood, 115, 2251-2259.
Organisms: Homo sapiens, Mus musculus
Inhibitors (-): 1-(3-chloro-4-fluorophenyl)-4-[(5-nitro-2-furyl)methylene]-3,5-pyrazolidinedione (i.e. PYZD-4409, small molecule inhibitor. PYZD-4409 induces cell death in malignant cells and preferentially inhibits the clonogenic growth of primary acute myeloid leukemia cells compared with normal hematopoietic cells) [Homo sapiens]; 1-(3-chloro-4-fluorophenyl)-4-[(5-nitro-2-furyl)methylene]-3,5-pyrazolidinedione (i.e. PYZD-4409. In a mouse model of leukemia, intraperitoneal administration of PYZD-4409 decreases tumor weight and volume compared with control without untoward toxicity) [Mus musculus]
Function: physiological function (knockdown of E1 decreases the abundance of ubiquitinated proteins in leukemia and myeloma cells and induces cell death. Inhibitor 1-(3-chloro-4-fluorophenyl)-4-[(5-nitro-2-furyl)methylene]-3,5-pyrazolidinedione, i.e. PYZD-4409, induces cell death in malignant cells and preferentially inhibits the clonogenic growth of primary acute myeloid leukemia cells compared with normal hematopoietic cells. Mechanistically, genetic or chemical inhibition of E1 increases expression of E1 stress markers. ER membrane protein BI-1 overexpression blocks cell death after E1 inhibition) [Homo sapiens]
Source tissue: leukemia cell [Homo sapiens]; primary leukemia and multiple myolema patient samples [Homo sapiens]
Application: medicine (in a mouse model of leukemia, intraperitoneal administration of inhibitor 1-(3-chloro-4-fluorophenyl)-4-[(5-nitro-2-furyl)methylene]-3,5-pyrazolidinedione, i.e. PYZD-4409, decreases tumor weight and volume compared with control without untoward toxicity) [Mus musculus]; medicine (knockdown of E1 decreases the abundance of ubiquitinated proteins in leukemia and myeloma cells and induces cell death. Inhibitor 1-(3-chloro-4-fluorophenyl)-4-[(5-nitro-2-furyl)methylene]-3,5-pyrazolidinedione, i.e. PYZD-4409, induces cell death in malignant cells and preferentially inhibits the clonogenic growth of primary acute myeloid leukemia cells compared with normal hematopoietic cells. Mechanistically, genetic or chemical inhibition of E1 increases expression of E1 stress markers. ER membrane protein BI-1 overexpression blocks cell death after E1 inhibition) [Homo sapiens]

Bacik, J.P.; Walker, J.R.; Ali, M.; Schimmer, A.D.; Dhe-Paganon, S. Crystal structure of the human ubiquitin-activating enzyme 5 (UBA5) bound to ATP: mechanistic insights into a minimalistic E1 enzyme (2010), J. Biol. Chem., 285, 20273-20280.
Organisms: Homo sapiens
Protein: UBA5 (Q9GZZ9)
Substrates and products: ATP + ubiquitin + [ubiquitin-activating enzyme Uba5]-L-cysteine -> AMP + diphosphate + [ubiquitin-activating enzyme Uba5]-S-ubiquitinyl-L-cysteine (the catalytic cysteine residue of isoform Uba5 is part of the adenylation domain in a alpha-helical motif); ATP + ubiquitin fold modifier1 + [ubiquitin-activating enzyme Uba5]-L-cysteine -> AMP + diphosphate + [ubiquitin-activating enzyme Uba5]-S-(ubiquitin fold modifier1)-L-cysteine (the catalytic cysteine residue of isoform Uba5 is part of the adenylation domain in a alpha-helical motif)
Metals and ions: Zinc (isoform UBA5 maintains a zinc-binding site that is coordinated by four cysteines with tetrahedral geometry)
Variants: removal of residues 330-404 of the C-terminal domain does not abrogate formation of the UBA5-ubiquitin fold modifier1 thioester intermediate, the UBA5 C-terminal domain is not required for adenylation or thioester transfer of ubiquitin fold modifier1 to the UBA5 catalytic cysteine
Subunits: dimer (analytical ultracentrifugation); dimer (analytical ultracentrifugation analysis, forms primarily dimers with 1.85:1 dimers to monomers ratio); monomer (analytical ultracentrifugation analysis, forms primarily dimers with 1.85:1 dimers to monomers ratio)
Crystal structure: enzyme exists in two splice variants. To obtain high resolution crystals of UBA5, the N-terminal region of the long isoform, residues 156, are deleted and residues 330404 of the C-terminal domain are also removed. The removal of the CTD thus does not abrogate formation of the UBA5-UFM1 thioester intermediate. Crystals to 2.0 A resolution, and molecular replacement based on PDB structure 1ZFN. Structure shows similarities to both E1 and E1-like enzymes and is composed of an ATP-binding domain that consists of an eight-stranded beta-sheet surrounded by seven alpha-helices. UBA5 maintains a zinc-binding site that is coordinated by four cysteines with tetrahedral geometry; to 2.0 A resolution using molecular replacement based on PDB entry 1ZFN. UBA5 structure shows similarities to both E1 and E1-like enzymes and is composed of an ATP-binding domain that consists of an eight-stranded beta-sheet surrounded by seven alpha-helices. UBA5 maintains a zinc-binding site that is coordinated by four cysteines with tetrahedral geometry
Cloning: expression in BL-21 cell
Names used: UBA5; ubiquitin-activating enzyme 5; ubiquitin-like modifier-activating enzyme 5

Brahemi, G.; Burger, A.M.; Westwell, A.D.; Brancale, A. Homology modelling of human E1 ubiquitin activating enzyme (2010), Lett. Drug Des. Discov., 7, 57-62.
Organisms: Homo sapiens
Protein: UBA1 (P22314)
Crystal structure: molecular modelling based on the crystal structure of Saccharomyces cerevisiae E1 and Mus musculus E1 and molecular dynamics simulation in water of the human E1-Ub complex

Zheng, M.; Liu, J.; Yang, Z.; Gu, X.; Li, F.; Lou, T.; Ji, C.; Mao, Y. Expression, purification and characterization of human ubiquitin-activating enzyme, UBE1 (2010), Mol. Biol. Rep., 37, 1413-1419.
Organisms: Homo sapiens
Protein: UBE1 (Q712V1)
Reaction and mechanism: ATP + ubiquitin + [E1 ubiquitin-activating enzyme]-L-cysteine = AMP + diphosphate + S-ubiquitinyl-[E1 ubiquitin-activating enzyme]-L-cysteine (ATP-dependant formation of C-S thioester bond between the C-terminal glycine of ubiquitin and a sulfhydryl side group of a cysteine residue on the E1 protein)
Substrates and products: ATP + ubiquitin + [6His-ubiquitin-activating enzyme E1]W-8His-Strep-HA -> AMP + diphosphate + [6His-ubiquitin-activating enzyme E1]W-8His-Strep-HA-ubiquitinyl-L-cysteine (Strep, i.e.WSHPQFEK, HA, i.e. YPYDVPDYAS, under non-reducing conditions, the intermediate complex of the thioester formation is not observed without ATP); ATP + ubiquitin + [ubiquitin-activating protein UBE1]-L-cysteine -> AMP + diphosphate + [ubiquitin-activating protein UBE1]-S-ubiquitinyl-L-cysteine; the thioester formation assay is performed using recombinant proteins expressed in Escherichia coli. The activation of ubiquitin by purified UBE1 is identified in vitro by SDS-PAGE; purified isoform UBE1 can activate and conjugate ubiquitin to ubiquitin-conjugating enzyme E2s. Transfer is restricted to distinct E2 isoforms UB2R2, UBE2W and UBE2NL
Function: physiological function (plays an important role in the first step of the proteasome pathway to activate ubiquitin. The UBE1 is a two-step intramolecular and ATP-dependent reaction to generate a high-energy E1-thiol-ester-ubiquitin intermediate. The activated ubiquitin are then transferred to ubiquitin-conjugating enzyme E2)
Subunits: x * 117000, SDS-PAGE
Molecular weight: 117000 Da (x * 117000, SDS-PAGE); 118000 Da (SDS-PAGE)
pH optimum: 7.5 (assay at)
Temperature optimum: 37 °C (assay at)
Cloning: expression in Escherichia coli; full length of human UBE1 is expressed in Escherichia coli via pET28b vector
Purification: recombinant enzyme, purification on Ni-NTA superflow sepharose and strep-tactin sepharose which is based on UB-UBE1 high-energy thioester bonded intermediate complex; recombinant protein; recombinant protein is purified by Ni-NTA His-Bind Superflow Sepharose and Strep-Tactin Sepahrose
Application: synthesis (expression of the full length of human UBE1 in Escherichia coli and purification by Ni-NTA superflow sepharose and strep-tactin sepharose which is based on UB-UBE1 high-energy thioester bonded intermediate complex. Purified UBE1 can activate and conjugate UB to ubiquitin-conjugating enzyme E2s)
Names used: UBE1; ubiquitin-activating enzyme, UBE1

Lao, T.; Chen, S.; Sang, N. Two mutations impair the stability and function of ubiquitin-activating enzyme (E1) (2012), J. Cell. Physiol., 227, 1451-1458.
Organisms: Mus musculus
Function: malfunction (defects in E1 cause apoptotic death of TS-20 cells)
Source tissue: TS-20 cell
Variants: A189T (the mutant enzyme is less stable than its wild-type counterpart, and restrictive temperature (39°C) accelerates its degradation); W714C (the mutant enzyme is less stable than its wild-type counterpart, and restrictive temperature (39°C) accelerates its degradation)
Names used: Ub-activating ligase; Ubiquitin-activating enzyme (E1)

Huzil, J.T.; Pannu, R.; Ptak, C.; Garen, G.; Ellison, M.J. Direct catalysis of lysine 48-linked polyubiquitin chains by the ubiquitin-activating enzyme (2007), J. Biol. Chem., 282, 37454-37460.
Organisms: Escherichia coli
Natural substrates and products: a lysine 48-linked polyubiquitin chain, assembled upon an internal lysine residue of a substrate protein, becomes the principle signal for recognition and target degradation by the 26S proteasome. E1 is not only essential for the initial ATP-dependent activation of ubiquitin in the ubiquitin degradtion pathway, but also capable of the catalytic extension of the polyubiquitin chain on a mono-ubiquitinated substrate
Substrates and products: ATP + ubiquitin + [ubiquitin-activating protein E1]-L-cysteine -> AMP + diphosphate + [ubiquitin-activating protein E1]-S-ubiquitinyl-L-cysteine (a carboxylgroup is first activated as an adenylate followed by its direct transfer to an autonomous molecular moiety in a single enzymatic step)
Function: physiological function (a lysine 48-linked polyubiquitin chain, assembled upon an internal lysine residue of a substrate protein, becomes the principle signal for recognition and target degradation by the 26S proteasome. E1 is not only essential for the initial ATP-dependent activation of ubiquitin in the ubiquitin degradtion pathway, but also capable of the catalytic extension of the polyubiquitin chain on a mono-ubiquitinated substrate)
Variants: mutagenesis of key residues of E1 reveals that its conserved catalytic cysteine residue is essential for the formation of these poyubiquitin chains. Inactivation of the ubiquitin-conjugating enzyme E2 has no effect on the ability of E1 to catalyze ubiquitin chain formation, suggesting E1 is not only responsible for the activaton of ubiquitin but also for the direct extension of the lysine 48-linked polyubiquitin chain by the direct transfer of the ubiquitin-thiolester from the active site of E1 to the terminal Lys48 of the growing chain
pH optimum: 7.5 (assay at)
Temperature optimum: 30 °C (assay at)
Cloning: His6-tagged E1 expressed and purified in Saccharomyces cerevisiae MHY-501 cells
Purification: His6-tagged E1 expressed and purified in Saccharomyces cerevisiae MHY-501 cells
Names used: ubiquitin-activating enzyme E1